Possible Homo sapiens genes, matched automatically to the figure's text: POFUT2, EIF4G1, TGM2, FASN, PRKAR1B, TFDP2, CYTH2, RXRG, JUN, FOS, LDLR, MEA1, SEC24C, BRD1, KIF13B, MBD3, CAPN1, DUSP4, PBX1, LNX1, IGF2R, DPP9, STS, SKI, CSNK1D, USP30, XIAP, CENPB, ARHGAP1, CCL18, ZBTB17, OPRD1, FBXL19, FN1, HSF1, SRXN1, THPO, SMG5, HGS, RANGAP1, INHBA, CCL3, QSOX1, TREM2, PHF5A, DUSP1, RNF4, VAMP8, INPP5B, OCRL, TGFB3, ITGA5, BRPF1, DVL2, CYP2C9, FCN2, RELA, IL1B, PLK3, TNF, IFNA1, PHF1, SMN1, DPF2

Caption: The C-T-P network. The cyan rectangular nodes represent the pathways frequently involved with the potential targets. The sizes of the nodes are proportional to the values of the DC scores. SP: signaling pathway.
Paper: Active Ingredients and Action Mechanisms of Yi Guan Jian Decoction in Chronic Hepatitis B Patients with Liver Fibrosis. Guangyao Li, et al. Evid Based Complement Alternat Med. 2019;2019:2408126. PMC6745137, F6
Pathway figure: Mechanisms of Yi Guan Jian Decoction in Chronic Hepatitis B Patients with Liver Fibrosis.
